Organism: Mus musculus

Ligands in cell-cell communication lists:
Adam10 (Disintegrin and metalloproteinase domain-containing protein 10): listed by CellTalkDB, LIANA mouse consensus; PMID 30013551

Receptor: Tspan14
Protein name: Tetraspanin-14